RXFP1 (Homo sapiens): relations recorded in Comparative Toxicogenomics Database
Gene-to-gene relations here were derived automatically, often by joining two papers through a shared chemical. They need not mean that one gene acts on the other.

RXFP1 is affected by (+)-catechin [PMID 24763279]; 17beta-estradiol [PMID 20660070]; S-(1,2-dichlorovinyl)-L-cysteine [PMID 35811015]; atrazine [PMID 27431321]; benzo[a]pyrene [PMID 22316170, 27901495]; dioxygen [PMID 26516004]; progesterone [PMID 20660070]; propazine [PMID 27431321]; simazine [PMID 22984576, 27431321]; sodium arsenite [PMID 34032870, 37682722]; sulforaphane [PMID 26833863]; terbutylazine [PMID 27431321]; zoledronic acid [PMID 24714768].
RXFP1 is in a complex with RLN1.